Biosynthesis pathway (A) and co‐expression network (B) of flavonoids in EML
Integrated Analysis Reveals Functional Ingredients Biosynthesis and Regulatory Mechanisms in Elaeagnus mollis Diels Leaf. Hu Xiaoyan, et al. Food Sci Nutr. 2026 Mar;14(3). PMC13093282, F2

The biosynthesis pathway (A) and co‐expression network (B) of flavonoids in EML. Blue square indicated differentially expressed transcription factors, greed rhombus indicated DEGs and red circles indicated DAMs

Candidate Homo sapiens genes, from OCR of the figure and alias matching: EML3
